Vitamin B6 metabolism
Source: KEGG, through Pathway Commons. Organism: Homo sapiens.
Linked maps: Butanoate metabolism
Pathway Commons derived these pairs by rule from the database's reactions. Any PMIDs belong to those reactions, and may not test the pair.

Binary relations derived from the pathway's reactions:
- AOX1 catalyses a step that precedes the step catalysed by PNPO [PMID 6380540, 11306106, 15182361].
- PDXK catalyses a step that precedes the step catalysed by AOX1; PNPO [PMID 6380540, 10987144, 12824491, 15182361, 15249053].
- PDXP catalyses a step that precedes the step catalysed by AOX1 [PMID 6380540, 14522954]; PNPO.
- PNPO catalyses a step that precedes the step catalysed by AOX1, PDXK; PDXP [PMID 6380540, 8132548, 12824491, 14522954, 15182361].
- Pyridoxal is consumed under control of AOX1, PNPO; PDXK [PMID 18346762].
- hydrogen peroxide is consumed under control of PNPO [PMID 6380540, 15182361].
- pyridoxamine is consumed under control of PDXK [PMID 10987144, 15249053].
- pyridoxine is consumed under control of PDXK [PMID 10987144, 15249053]; PNPO.
- pyridoxal 5'-phosphate is consumed under control of PDXK, PDXP.
- pyridoxine 5'-phosphate is consumed under control of PNPO [PMID 15182361].
- Pyridoxal is used to produce 4-pyridoxic acid, hydrogen peroxide, pyridoxal 5'-phosphate, pyridoxine.
- hydrogen peroxide is used to produce pyridoxine [PMID 6088736, 9601034].
- pyridoxamine is used to produce pyridoxamine 5'-phosphate [PMID 10987144, 15249053].
- pyridoxine is used to produce Pyridoxal; hydrogen peroxide [PMID 6088736, 9601034]; pyridoxine 5'-phosphate [PMID 10987144, 15249053].
- pyridoxal 5'-phosphate is used to produce Pyridoxal.
- pyridoxine 5'-phosphate is used to produce hydrogen peroxide [PMID 15182361]; pyridoxal 5'-phosphate.
- AOX1 controls production of hydrogen peroxide [PMID 43154, 6380540, 11050152, 11306106, 14709625, 22279051]; 4-pyridoxic acid [PMID 22279051].
- PDXK controls production of Pyridoxal; pyridoxamine 5'-phosphate, pyridoxine 5'-phosphate [PMID 10987144, 15249053]; pyridoxal 5'-phosphate [PMID 18346762].
- PDXP controls production of Pyridoxal.
- PNPO controls production of Pyridoxal, pyridoxal 5'-phosphate, pyridoxine; hydrogen peroxide [PMID 6380540, 12824491, 15182361].
- Pyridoxal reacts with hydrogen peroxide.

Genes (4): AOX1, PDXK, PDXP, PNPO
Small molecules (8): 4-pyridoxic acid; Pyridoxal; hydrogen peroxide; pyridoxal 5'-phosphate; pyridoxamine; pyridoxamine 5'-phosphate; pyridoxine; pyridoxine 5'-phosphate